Type: peptide

Targets:
1. RXFP2 [RXFP2] (agonist; pEC50 10.0; human; PMID 22654853)
2. RXFP2 [RXFP2] (agonist; pKi 7.8; human; PMID 22654853)

Ligand: INSL3 [A(5-26):B(7-27)]